Curated chemical-gene interactions, Comparative Toxicogenomics Database
Organism: organism not stated

The compound binds to protein:
- TFRC (PMID 18225897)

Compound: gallium-transferrin complex (MeSH C069724)
